Pathway: AMP biosynthesis via salvage pathway
Organism: Clostridium botulinum (strain ATCC 19397 / Type A)

Class: Purine metabolism

Sub-pathway: AMP from ADP
Step 1 of 1: Adenylate kinase, gene adk (CLB_3516), UniProt A7FZ52, EC 2.7.4.3
  AMP + ATP = 2 ADP [RHEA:12973]
  Location: Cytoplasm
  Evidence for the pathway: by sequence model

Sub-pathway: AMP from adenine
Step 1 of 1: Adenine phosphoribosyltransferase, gene apt (CLB_3089), UniProt A7FY09, EC 2.4.2.7
  AMP + diphosphate = 5-phospho-alpha-D-ribose 1-diphosphate + adenine [RHEA:16609]
  Location: Cytoplasm
  Function: Catalyzes a salvage reaction resulting in the formation of AMP, that is energically less costly than de novo synthesis.
  Evidence for the pathway: by sequence model
